N/A, Neurodegeneration leads to Neuroinflammation
Key event relationship 207, AOP-Wiki
Upstream event: N/A, Neurodegeneration
Downstream event: Neuroinflammation

Part of:
- Chronic binding of antagonist to N-methyl-D-aspartate receptors (NMDARs) during brain development leads to neurodegeneration with impairment in learning and memory in aging (AOP 12)
- Binding of agonists to ionotropic glutamate receptors in adult brain causes excitotoxicity that mediates neuronal cell death, contributing to learning and memory impairment. (AOP 48)

Description:
According to its definition, neurodegeneration includes the death of neurons. Therefore, the KER describing the link between cell death and neuroinflammation is also applicable to this KER. However in neurodegenerative diseases and in Alzheimer's disease in particular, neurodegneration is associated with accumulation of modified/aggregated proteins (insoluble amyloid; hyperphosphorylated tau), which are recognised as potential triggers of neuroinflammation:
Proteinopathies associated with neurodegenerative disorders like Alzheimer’s disease (AD) and Parkinson’s disease (PD) may be sensed as damage associated molecular patterns (DAMPs) and thus activate microglia within the CNS. In animal neurodegeneration models and post-mortem brain samples from patients suffering from neurodegenerative disorders often revealed the presence of activated microglia and the accumulation of inflammatory mediators at the lesion sites, which suggests a continuous crosstalk between the brain immune system and the injured neurons during neurodegeneration. Microglial are typically activated acutely in response to an initial triggering insult, but their continued presence in large numbers around the lesion areas may actually promote neuronal death despite the absence of the initial triggering insult. Inflammatory factors being released by dying neurons and/or actively secreted from the activated microglia aid in maintaining the vicious cycle between activated microglia and damaged neurons (Thundyil and Lim 2015).
The fact that neuronal death can trigger neuroinflammation and that neuroinflammation can, in turn, cause neuronal degeneration, is known as a vicious circle, which is involved in the pathogeny of neurodegenerative diseases (Griffin et al., 1998; McGeer and Mc Geer, 1998; Blasko et al., 2004; Cacquevel et al., 2004; Barbeito et al., 2010; Rubio-Perez and Morillas-Ruiz, 2012; Thundyil and Lim, 2015).
Microglial cells are involved in the clearance of amyloid plaques (Querfurth and LaFerla, 2010), but can also be responsible for amyloid plaque formation (Streit and Sparks, 1997). As aging microglia seem to lose their ability to phagocytose (Floden and Combs, 2011), impaired clearance, as well as active deposition, can both contribute to amyloid plaque accumulation.

Biological plausibility:
In Alzheimer's disease, Griffin and coworkers (1997) described the presence of reactive microglial cells inside the amyloid plaques and of reactive astrocytes around the plaques. Intra-cerebroventricular injections of beta-amyloid resulted in age-related increase in cholinergic loss and microglial activation (Nell et al., 2014). Increased neuronal expression of presequence protease (PreP) decreased the accumulation of beta-amyloid in synaptic mitochondria and decreases the neuroinflammatory response (Du Fang et al., 2015), showing a link between the accumulation of insoluble proteins and neuroinflammation. In addition, presence of the apolipoprotein E4 (APOE) allele, which is the strongest genetic risk factor for the development of Alzheimer's disease, increases microglial reactivity in the amyloid plaques of a mouse model of beta-amyloid deposition, suggesting a role for APOE in modulation beta-amyloid-induced neuroinflammation in Alzheimer's disease progression (Rodriguez et al., 2014).

Empirical evidence:
Include consideration of temporal concordance here
Binding of agonists to N-methyl-D-aspartate receptor (NMDAR) in adult brain causes excitotoxicity that mediates neuronal cell death, contributing to reduction (or loss) of cognitive function
DomA (0.75 mg/kg body weight) when administered intravenously in adult rats reveals neuronal degeneration followed by glial activation (Ananth et al., 2001; 2003). More specifically, 5 days after DomA administration, Nissl staining of brain sections derived from DomA-treated animals have shown extensive neuronal damage in the pyramidal neurons of CA1, CA3 subfields and hilus of the dentate gyrus in the hippocampus. In the same brain areas, neuroinflammation has also been evident characterised by increased GFAP and OX-42 immunoreactivity at 5 days after DomA administration but not earlier (24 h) (Ananth et al., 2003). Previously, the same research team has shown increased number of stained degenerated neurons in the hippocampus by Nissl staining as early as 24 h following the administration of DomA, however, the degeneration has been found to be more severe after 5 days (Ananth et al., 2001).

Uncertainties and inconsistencies:
Gap of knowledge: there are no studies showing that glufosinate-induced neurodegeneration leads to neuroinflammation.

Quantitative understanding:
Is it known how much change in the first event is needed to impact the second? Are there known modulators of the response-response relationships? Are there models or extrapolation approaches that help describe those relationships?
Quantitative evaluation of these KERs, when KEup and KEdown are measured in the same experiment in a dose and time dependent manner following exposure to DomA or GLF is not available.

References:
Ananth C, Thameem Dheen S, Gopalakrishnakone P, Kaur C. Domoic acid-induced neuronal damage in the rat hippocampus: changes in apoptosis related genes (bcl-2, bax, caspase-3) and microglial response. J Neurosci Res., 2001. 66: 177-190.
Ananth C, Gopalakrishnakone P, Kaur C. Protective role of melatonin in domoic acid-induced neuronal damage in the hippocampus of adult rats. Hippocampus, 2003. 13:375-87.
Barbeito AG, Mesci P, Boillee S., Motor neuron-immune interactions: the vicious circle of ALS. J Neural Transm., 2010, 117(8): 981-1000.
Blasko I, Stampfer-Kountchev M, Robatscher P, Veerhuis R, Eikelenboom P, Grubeck-Loebenstein B. 2004. How chronic inflammation can affect the brain and support the development of Alzheimer's disease in old age: the role of microglia and astrocytes. Aging cell 3(4): 169-176.
Cacquevel M, Lebeurrier N, Cheenne S, Vivien D. Cytokines in neuroinflammation and Alzheimer's disease. Curr Drug Targets., 2004, 5(6): 529-534.
Fang D, Wang Y, Zhang Z, Du H, Yan S, Sun Q, et al., Increased neuronal PreP activity reduces Abeta accumulation, attenuates neuroinflammation and improves mitochondrial and synaptic function in Alzheimer disease's mouse model. Human molecular genetics, 2015, 24(18): 5198-5210.
Griffin.W.S.T., Sheng J, Mrak R., Inflammatory Pathways. Implications in Alzheimer's disease. Humana Press Inc., 1997, 0: 169-176.
Floden AM, Combs CK. 2011. Microglia demonstrate age-dependent interaction with amyloid-beta fibrils. J Alzheimers Dis 25(2): 279-293.
Griffin, W. S., J. G. Sheng, et al., Glial-neuronal interactions in Alzheimer's disease: the potential role of a 'cytokine cycle' in disease progression. Brain Pathol., 1998, 8(1): 65-72.
Hayward JH, Lee SJ. A Decade of Research on TLR2 Discovering Its Pivotal Role in Glial Activation and Neuroinflammation in Neurodegenerative Diseases. 2014, Experimental neurobiology, 23(2): 138-147.
McGeer PL, McGeer EG., Glial cell reactions in neurodegenerative diseases: Pathophysiology and Therapeutic Interventions. Alzheimer DisAssocDisord 12 Suppl. 1998, 2: S1-S6.
Nell HJ, Whitehead SN, Cechetto DF., Age-Dependent Effect of beta-Amyloid Toxicity on Basal Forebrain Cholinergic Neurons and Inflammation in the Rat Brain. Brain Pathol., 2015, 25(5): 531-542.
Querfurth HW, LaFerla FM. 2010. Alzheimer's disease. The New England journal of medicine 362(4): 329-344.
Rodriguez GA, Tai LM, LaDu MJ, Rebeck GW., Human APOE4 increases microglia reactivity at Abeta plaques in a mouse model of Abeta deposition. J Neuroinflammation, 2014, 11: 111.
Rubio-Perez JM, Morillas-Ruiz JM.,A review: inflammatory process in Alzheimer's disease, role of cytokines. Scientific World Journal, 2012: 756357.
Streit WJ, Sparks DL. 1997. Activation of microglia in the brains of humans with heart disease and hypercholesterolemic rabbits. JMolMed 75: 130-138.
Thundyil J, Lim KL., DAMPs and Neurodegeneration. Ageing research reviews. 2015, 24(Pt A):17-28